human amyotrophic lateral sclerosis (ALS)
Key event 2416, AOP-Wiki

Level of organisation: Individual
Component: process Amyotrophic lateral sclerosis (HP:0007354), object adult central nervous system (UBERON:6003623), action occurrence
Upstream events: Decrease of neuronal network function
Taxa (evidence): Homo sapiens (high)
Life stages: Adult (high)
Sex: Male (high), Female (high)

Part of:
- Increase in reactive oxygen species (ROS) leading to human amyotrophic lateral sclerosis (ALS) (AOP 636, as adverse outcome)

How it works:
Irreversible motor neuron loss results in widespread denervation of neuromuscular junctions (NMJs), leading to progressive neurogenic skeletal muscle atrophy, fasciculations, and spastic/flaccid paralysis. As degeneration spreads, loss of bulbar and respiratory musculature (notably the diaphragm and intercostal muscles) causes dysarthria, dysphagia, and progressive ventilatory failure. Without mechanical respiratory intervention, this condition typically leads to fatal hypoventilation within 2 to 5 years of clinical onset.

How it is measured or detected:
- Clinical Rating Scale (ALSFRS-R):
-
- Serial assessment using the Revised ALS Functional Rating Scale (0–48 score), evaluating bulbar, fine motor, gross motor, and respiratory domains.
- Pulmonary Function Testing:
-
- Longitudinal monitoring of forced vital capacity (%FVC in seated and supine positions), slow vital capacity (SVC), and sniff nasal inspiratory pressure (SNIP) to quantify diaphragmatic weakness.
- Electromyography (Needle EMG):
-
- Demonstration of acute active denervation (fibrillation potentials, positive sharp waves) and chronic reinnervation changes (neurogenic motor unit action potentials) according to the Gold Coast and Awaji diagnostic criteria.
- Skeletal Muscle Biopsy Histology:
-
- Verification of neurogenic atrophy characterized by grouped atrophy, small angulated esterase-positive fibers, and target fibers.

Taxonomic applicability:
Taxonomic Applicability
- Primary Taxon: Homo sapiens (NCBI Taxon ID: 9606)
- Secondary / Model Taxa: Mus musculus (House mouse, NCBI Taxon ID: 10090), Rattus norvegicus (Norway rat, NCBI Taxon ID: 10116)
- Scientific Rationale: While human motor neuron physiology, neurofilament composition, and lifespan represent the primary domain, transgenic and knock-in rodent models harboring human ALS-associated mutations (e.g., SOD1 G93A, mutant TARDBP, FUS, C9orf72 repeat expansions) exhibit overlapping phenotypic features of motor neuron degeneration, axonal pathology, and muscle denervation.
Life Stage Applicability
- Domain: Adult, Aging / Senescent (Late adulthood)
- Scientific Rationale: ALS is primarily a late-onset neurodegenerative disorder. The median age of symptom onset in sporadic ALS is typically between 55 and 75 years, although familial forms with high-penetrance genetic mutations can present earlier in young to mid-adulthood (30s to 50s).
Sex Applicability
- Domain: Unspecific (Applies to both sexes)
- Scientific Rationale: ALS affects both males and females. A slight male predominance is clinically observed in sporadic ALS (male-to-female ratio of approximately 1.2:1 to 1.5:1), but the underlying cellular and molecular mechanisms of neurodegeneration operate across both sexes.

References:
- Cedarbaum, J. M., et al. (1999). The ALSFRS-R: a revised ALS functional rating scale that incorporates assessments of respiratory function. Journal of the Neurological Sciences, 169(1-2), 13–21.
- Shefner, J. M., et al. (2020). A proposal for new diagnostic criteria for ALS: The Gold Coast Criteria. Clinical Neurophysiology, 131(8), 1975–1978.
- de Carvalho, M., et al. (2008). Electrodiagnostic criteria for diagnosis of ALS. Clinical Neurophysiology, 119(3), 497–503.